Bone Marrow Microenvironment Mechanisms in Acute Myeloid Leukemia
The Bone Marrow Microenvironment Mechanisms in Acute Myeloid Leukemia. Débora Bifano Pimenta, et al. Front Cell Dev Biol. 2021;9:764698. PMC8639599, F1

Cellular and molecular components of bone marrow endosteal niche in both healthy and leukemic scenarios. The illustration contrasts the activities and components of the endosteal niche under physiological conditions and during the course of acute myeloid leukemia. In a normal scenario, signaling pathways such as MPL/THPO, Jagged 1/Notch 1, and Ang-1/Tie-2 promote the maintenance of hematopoietic cells in a primitive profile and their capacity for self-renewal. Osteopontin, via β1-integrin, acts as a negative regulator of stem cell pool size by blocking cell proliferation. N-cadherin constitutes a cell adhesion mechanism between HSCs and osteoblasts. In contrast, the role of the canonical Wnt signaling on the maintenance of HSCs is still debated. Collagen and fibronectin constitute the main components of the extracellular matrix of the bone marrow microenvironment. Mesenchymal stromal cells give rise to osteoblasts and adipocytes. In the AML scenario, leukemic stem cells secrete a variety of molecules such as BMP, DKK1, CCL3 that, together, lead to inhibition of adipogenic differentiation of MSCs, promotion of the osteogenic lineage, impairment of osteoblast functioning and an environment rich in immature osteoblasts. In addition, the RANK/RANKL signaling pathway leads to osteoclastogenesis and increased osteoclast survival.

Automatic matches of the figure's words to Homo sapiens gene names (unchecked): THPO, MPL, CDH2, NOTCH1, CCL3, MSC
